Methyl Methanesulfonate
Bos taurus, Comparative Toxicogenomics Database, MeSH D008741

Methyl Methanesulfonate results in increased expression of mRNA:
- DDIT3 (PMID 11319142)
